A drug

Properties:
* Formula: C6570H10130N1726O2018S44(C42H59ClN3O11S2)n
* Type: Peptide Antibody-drug conjugate
* Sequence: (Heavy chain) XVQLVQSGAE VKKPGETVKI SCKASDYTFT YYGMNWVKQA PGQGLKWMGW IDTTTGEPTY AQKFQGRIAF SLETSASTAY LQIKSLKSED TATYFCARRG PYNWYFDVWG QGTTVTVSSA STKGPSVFPL APSSKSTSGG TAALGCLVKD YFPEPVTVSW NSGALTSGVH TFPAVLQSSG LYSLSSVVTV PSSSLGTQTY ICNVNHKPSN TKVDKKVEPK SCDKTHTCPP CPAPELLGGP SVFLFPPKPK DTLMISRTPE VTCVVVDVSH EDPEVKFNWY VDGVEVHNAK TKPREEQYNS TYRVVSVLTV LHQDWLNGKE YKCKVSNKAL PAPIEKTISK AKGQPREPQV YTLPPSRDEL TKNQVSLTCL VKGFYPSDIA VEWESNGQPE NNYKTTPPVL DSDGSFFLYS KLTVDKSRWQ QGNVFSCSVM HEALHNHYTQ KSLSLSPGK (Light chain) DIVMTQSPLS VPVTPGEPVS ISCRSSKSLL HSNGNTYLYW FLQRPGQSPQ LLIYRMSNLV SGVPDRFSGS GSGTAFTLRI SRVEAEDVGV YYCLQHLEYP FTFGPGTKLE LKRTVAAPSV FIFPPSDEQL KSGTASVVCL LNNFYPREAK VQWKVDNALQ SGNSQESVTE QDSKDSTYSL SSTLTLSKAD YEKHKVYACE VTHQGLSSPV TKSFNRGEC (Disulfide bridge: H22-H96, H146-H202, H222-L219 H228-H'228, H231-H'231, H263-H323, H369-H427, H'22-H'96, H'146-H'202, H'222-L'219, H'263-H'323, H'369-H'427, L23-L93, L139-L'199, L'23-L'93, L'139-L'199)

Efficacy:
* Antineoplastic

Targets:
* CA242

Pathways of the targets:
* Gap junction (hsa04540)

The drug described above: Cantuzumab ravtansine (USAN/INN)
KEGG drug D10454

Classification:
* Target-based classification of drugs > Not elsewhere classified > Cellular process > Cytoskeleton > TUBB

Cross-references:
* CAS: 868747-45-9
* PubChem: 172232547
